FLNA (filamin A, alpha)
Signalling relations curated in SPIKE. Organism: Homo sapiens.

- Upstream: PAK1 activates (+) FLNA by phosphorylation [Vadlamudi 2002, PMID 12198493]
- Upstream: ATM regulates (effect not stated) FLNA by phosphorylation. Homolog of Mice gene  Flna ID 192176 [Matsuoka 2007, PMID 17525332]
- Upstream: CycB-Cdc2 inhibits (-) FLNA by phosphorylation [Cukier 2007, PMID 17408621]
- Downstream: FLNA activates (+) SPHK1 by physical interaction [Maceyka 2008, PMID 18644866]
- Downstream: FLNA activates (+) f-actin by physical interaction, acting on OAS [Garcia 2006, PMID 17469336]
- Downstream: FLNA activates (+) Actin by physical interaction [Garcia 2006, PMID 17469336]
- Downstream: FLNA activates (+) Actin polymerization [Garcia 2006, PMID 17469336]
- Interacts with: MAP3K1 (Y2H) [PMID 14743216, 17145710]; MAP3K3 (Y2H) [PMID 14743216, 17145710]; MTTP [PMID 17474147]; MTNR1B (Y2H) [PMID 17145710]; MTNR1A (Y2H) [PMID 17145710]; MPRIP [PMID 14743216]; ARRB1 (IP) [PMID 16611986]; MAP3K7 (Y2H) [PMID 14743216, 17145710]; FLNB (Y2H) [PMID 12393796, 17145710]; SRC (Y2H) [PMID 20936779]; TRAF2 (IP) [PMID 16713569]; TNFRSF1B (Y2H) [PMID 14743216, 17145710]; FYN [PMID 17474147]; ABL1 [PMID 17474147]; TJP1 (Y2H) [PMID 16944923, 17145710]; ROR2 [PMID 20359892]; NPHP1 (IP) [PMID 16713569]; TTN (Y2H) [PMID 16902413]; TAB2 (Y2H) [PMID 14743216, 17145710]; GRB2 (Y2H) [PMID 17145710, 17474147]; ARHGAP24 (Y2H) [PMID 16862148, 17145710]; YWHAZ [PMID 15161933]; RIPK3 (Y2H) [PMID 14743216, 17145710]; SLK [PMID 17474147]; BRCA2 [PMID 11602572]
- Interacts with: ARRB2 (IP) [PMID 16611986]; PRKACB [PMID 15225631]; SMAD3 (Y2H) [PMID 15231748]; PLCG1 [PMID 17474147]; PIK3R1 [PMID 17474147]; IKBKB (Y2H) [PMID 14743216, 17145710]; CRK [PMID 17474147]; KCNJ2 (Y2H) [PMID 12923176, 17145710]; ITGB4 [PMID 15225631]; ITGB1 [PMID 15225631]; ITGB7 [PMID 15225631]; IKBKG (Y2H) [PMID 14743216, 17145710]; MAPK14 (Y2H) [PMID 20936779]; HSP90AB1 (Y2H) [PMID 16263121, 17145710]; PSEN1 (Y2H) [PMID 9437013]; PSEN2 (Y2H) [PMID 9437013]; BRCA1 (IP) [PMID 16713569, 20305393, 22051193]; AR (IP) [PMID 11043577, 16713569]; AHSA1 [PMID 17474147]; APC (Y2H) [PMID 20936779]; CCNB2 [PMID 17408621]